Caption: TCTP can activate the TOR pathway and promote cell proliferation and growth.
Paper: TCTP in Development and Cancer. Magdalena J. Koziol, et al. Biochem Res Int. 2012;2012:105203. PMC3357502, F1
Pathway figure: TCTP can activate the TOR pathway and promote cell proliferation and growth
